Organism: Salmonella paratyphi C (strain RKS4594)

Sub-pathway: malonyl-CoA from acetyl-CoA
Step 1 of 1: Acetyl-coenzyme A carboxylase carboxyl transferase subunit alpha, gene accA (SPC_0248), UniProt C0Q6K8, EC 2.1.3.15
  N(6)-carboxybiotinyl-L-lysyl-[protein] + acetyl-CoA = N(6)-biotinyl-L-lysyl-[protein] + malonyl-CoA [RHEA:54728]
  Location: Cytoplasm
  Evidence for the pathway: by sequence model

Pathway: malonyl-CoA biosynthesis (lipid metabolism) in Salmonella paratyphi C (strain RKS4594).
